STAG3L1: innate immunity interactions
Curated in InnateDB. Organism: Homo sapiens.

- STAG3L1 interacts with LYL1 (physical association; STAG3L1 dna). chromatin immunoprecipitation array, lymphocyte, chronic myeloid leukemia cell line, PMID 18160048